RHEA:54412: Delta(4)-3-oxosteroid 5beta-reductase

Enzyme classification: EC 1.3.1.3, Delta(4)-3-oxosteroid 5beta-reductase
Equation: a 3-oxo-5beta-steroid + NADP(+) = a 3-oxo-Delta(4)-steroid + NADPH + H(+)
Left side:
- a 3-oxo-5beta-steroid [3-oxo-5β-steroid]: CHEBI:1624; formula C19H29OR, charge 0; SMILES *C1CCC2C3CC[C@@H]4CC(=O)CCC4(C)C3CCC12C
- NADP(+) [NADP(3−)]: CHEBI:58349; formula C21H25N7O17P3, charge -3; SMILES NC(=O)c1ccc[n+]([C@@H]2O[C@H](COP(=O)([O-])OP(=O)([O-])OC[C@H]3O[C@@H](n4cnc5c(N)ncnc54)[C@H](OP(=O)([O-])[O-])[C@@H]3O)[C@@H](O)[C@H]2O)c1
Right side:
- a 3-oxo-Delta(4)-steroid [3-oxo-Δ4 steroid]: CHEBI:47909; formula C19H27OR, charge 0; SMILES *C1CCC2C3CCC4=CC(=O)CCC4(C)C3CCC12C
- NADPH [NADPH(4−)]: CHEBI:57783; formula C21H26N7O17P3, charge -4; SMILES NC(=O)C1=CN([C@@H]2O[C@H](COP(=O)([O-])OP(=O)([O-])OC[C@H]3O[C@@H](n4cnc5c(N)ncnc54)[C@H](OP(=O)([O-])[O-])[C@@H]3O)[C@@H](O)[C@H]2O)C=CC1
- H(+) [hydron]: CHEBI:15378; formula H, charge 1; SMILES [H+]
Reaction SMILES (left to right): *C1CCC2C3CC[C@]4([H])CC(=O)CCC4(C)C3CCC12C.NC(=O)C1=CC=C[N+]([C@@H]2O[C@H](COP(=O)([O-])OP(=O)([O-])OC[C@H]3O[C@@H](N4C=NC5=C4N=CN=C5N)[C@H](OP(=O)([O-])[O-])[C@@H]3O)[C@@H](O)[C@H]2O)=C1>>*C1CCC2C3CCC4=CC(=O)CCC4(C)C3CCC12C.NC(=O)C1=CN([C@@H]2O[C@H](COP(=O)([O-])OP(=O)([O-])OC[C@H]3O[C@@H](N4C=NC5=C4N=CN=C5N)[C@H](OP(=O)([O-])[O-])[C@@H]3O)[C@@H](O)[C@H]2O)C=CC1.[H+]
Status: approved, chemically balanced.
Gene Ontology function: GO:0047787 Delta4-3-oxosteroid 5beta-reductase activity
Cross-references: MetaCyc RXN-23672
Specific form of: a 3-oxo-5beta-steroid + A = a 3-oxo-Delta(4)-steroid + AH2 (RHEA:24172)
General form of 13 reaction(s):
- 5beta-cholestan-3-one + NADP(+) = cholest-4-en-3-one + NADPH + H(+) (RHEA:11524)
- 4,5beta-dihydrocortisone + NADP(+) = cortisone + NADPH + H(+) (RHEA:14037)
- 7alpha,12alpha-dihydroxycholest-4-en-3-one + NADPH + H(+) = 7alpha,12alpha-dihydroxy-5beta-cholestan-3-one + NADP(+) (RHEA:46632)
- 5beta-dihydrotestosterone + NADP(+) = testosterone + NADPH + H(+) (RHEA:46636)
- 7alpha-hydroxycholest-4-en-3-one + NADPH + H(+) = 7alpha-hydroxy-5beta-cholestan-3-one + NADP(+) (RHEA:46640)
- cortisol + NADPH + H(+) = 5beta-dihydrocortisol + NADP(+) (RHEA:46644)
- epitestosterone + NADPH + H(+) = 5beta-dihydroepitestosterone + NADP(+) (RHEA:46652)
- androst-4-ene-3,17-dione + NADPH + H(+) = 5beta-androstane-3,17-dione + NADP(+) (RHEA:46656)
- progesterone + NADPH + H(+) = 5beta-pregnan-3,20-dione + NADP(+) (RHEA:46660)
- corticosterone + NADPH + H(+) = 5beta-dihydrocorticosterone + NADP(+) (RHEA:46664)
- 21-hydroxyprogesterone + NADPH + H(+) = 5beta-dihydrodeoxycorticosterone + NADP(+) (RHEA:46668)
- aldosterone + NADPH + H(+) = 5beta-dihydroaldosterone + NADP(+) (RHEA:46672)
- 17beta-hydroxyestr-4-en-3-one + NADPH + H(+) = 17beta-hydroxy-5beta-estran-3-one + NADP(+) (RHEA:47080)

Literature: PMID:13416214, PMID:6736016, PMID:3828348, PMID:11342103, PMID:13376613, PMID:13805063, PMID:2278855, PMID:7508385
